Data on one enzyme class from the literature (BRENDA) (part 1 of 4)
Reaction: (S)-lactate + 2 ferricytochrome c = pyruvate + 2 ferrocytochrome c + 2 H+
Reaction and mechanism in Saccharomyces cerevisiae: (S)-lactate + 2 ferricytochrome c = pyruvate + 2 ferrocytochrome c + 2 H+ (hydride transfer mechanism) [Sobrado 2003, Mowat 2004]; (S)-lactate + 2 ferricytochrome c = pyruvate + 2 ferrocytochrome c + 2 H+ (catalytic cycle, overview) [Lederer 2011]; (S)-lactate + 2 ferricytochrome c = pyruvate + 2 ferrocytochrome c + 2 H+ (the hydride transfer mechanism involves the transfer of the lactate hydroxyl proton to H373 while the substrate aH atom is transferred as a hydride to the flavin mononucleotide (FMN) prosthetic group anchored in the active site) [Gillet 2016]
Natural substrates and products in Saccharomyces cerevisiae: (S)-lactate + 2 ferricytochrome c -> pyruvate + 2 ferrocytochrome c + 2 H+ (can feed electrons to respiratory chain at the level of cytochrome c) [Hatefi 1976, Guiard 1973, Jacq 1974, Labeyrie 1978, Ghrir 1984, Black 1989, Genet 1990, Lederer 1991, Brunt 1992, Daff 1994, Gaume 1995, Tegoni 1995, Sharp 1996, Daff 1996a, Sinclair 1998, Mowat 2000, Gondry 2001, Cunane 2002]; (S)-lactate + 2 ferricytochrome c <=> pyruvate + 2 ferrocytochrome c + 2 H+ (can feed electrons to respiratory chain at the level of cytochrome c) [Tegoni 1990, Balme 1994]; L-lactate + ferricytochrome c -> pyruvate + ferrocytochrome c + H+ [Mowat 2010, Shkil 2009, Tabacchi 2009, Sakai 2010, Diep Le 2010]; L-lactate + ferricytochrome c -> pyruvate + ferrocytochrome c + H+ (flavocytochrome b2, i.e. L-lactate cytochrome c oxidoreductase, catalyzes L-lactate oxidation at the expense of cytochrome c in the mitochondrial intermembrane space in yeast and enables the latter to grow on lactate as the sole carbon source) [Le 2009]; (S)-lactate + 2 ferricytochrome c -> pyruvate + 2 ferrocytochrome c + 2 H+ [Lederer 2011, Engqvist 2015]; (S)-lactate + 2 ferricytochrome c -> pyruvate + 2 ferrocytochrome c + 2 H+ (the first step of the catalytic cycle consists of the oxidation of L-lactate by the FMN prosthetic group. FMN is later reoxidized by transferring its electrons one by one to the ferric heme. The final electron acceptor is cytochrome c) [Gillet 2016]
Substrates and products in Saccharomyces cerevisiae: (S)-lactate + 2 ferricytochrome c -> pyruvate + 2 ferrocytochrome c + 2 H+ (D-isomer not oxidized) [Hatefi 1976]; 2,6-dichloroindophenol, ferricyanide, methylene blue, 1,2-naphthoquinone and cytochrome c can serve as electron acceptors [Hatefi 1976]; electron acceptors other than ferricytochrome c used [Hatefi 1976, Guiard 1973, Jacq 1974, Labeyrie 1978, Ghrir 1984, Black 1989, Genet 1990, Lederer 1991, Tegoni 1990, Brunt 1992, Balme 1994, Daff 1994, Gaume 1995, Tegoni 1995, Sharp 1996, Daff 1996a, Sinclair 1998, Mowat 2000, Gondry 2001, Cunane 2002]; (S)-lactate + 2 ferricytochrome c -> pyruvate + 2 ferrocytochrome c + 2 H+ [Guiard 1973, Jacq 1974, Labeyrie 1978, Ghrir 1984, Black 1989, Genet 1990, Lederer 1991, Brunt 1992, Daff 1994, Gaume 1995, Tegoni 1995, Sharp 1996, Daff 1996a, Sinclair 1998, Mowat 2000, Gondry 2001, Cunane 2002, Sobrado 2003, Daff 1996b]; phenyllactate + ferricytochrome c -> phenylpyruvate + ferrocytochrome c [Lederer 1991]; (S)-lactate + 2 ferricytochrome c <=> pyruvate + 2 ferrocytochrome c + 2 H+ [Tegoni 1990, Balme 1994]; ferricyanide used as electron acceptor [Tegoni 1990, Daff 1994, Tegoni 1995, Sharp 1996, Sinclair 1998, Mowat 2000, Gondry 2001, Cunane 2002]; fluoropyruvate + ferrocytochrome c + H+ -> ? [Balme 1994]; L-lactate + ferricyanide -> pyruvate + ferrocyanide + H+ [Balme 1994, Mowat 2000, Boubacar 2007, Cenas 2007]; (S)-2-hydroxybutyrate + ferricytochrome c -> 2-oxobutyrate + ferrocytochrome c [Daff 1994]; (S)-2-hydroxyhexanoate + ferricytochrome c -> 2-oxohexanoate + ferrocytochrome c [Daff 1994]; (S)-2-hydroxyoctanoate + ferricytochrome c -> 2-oxooctanoate + ferrocytochrome c [Daff 1994]; (S)-2-hydroxyvalerate + ferricytochrome c -> 2-oxovalerate + ferrocytochrome c [Daff 1994]; glycolate + ferricytochrome c -> glyoxylate + ferrocytochrome c (very poor substrate) [Daff 1994]; 2,6-dichlorophenolindophenol used as electron acceptor, 10times more sensitive than ferricyanide [Gaume 1995]; (S)-mandelate + ferricytochrome c -> hydroxy(phenyl)acetate + ferrocytochrome c (traces of activity with wild type enzyme, significant activity with A198G/L230G double mutant) [Sinclair 1998]; (S)-lactate + cytochrome c -> pyruvate + oxidized cytochrome c [Mowat 2000, Le 2009]; (S)-mandelate + ferricytochrome c -> hydroxy(phenyl)acetate + ferrocytochrome c [Mowat 2000]; (S)-phenyllactate + ferricytochrome c -> phenylpyruvate + ferrocytochrome c [Mowat 2000]; L-lactate + O2 -> ? + superoxide anion (the FDH domain reacts slowly with oxygen with formation of superoxide anion when separated from its natural electron acceptor, whether isolated or included in the holoenzyme) [Boubacar 2007]
Substrates and products in Saccharomyces cerevisiae: L-lactate + potassium ferricyanide -> pyruvate + potassium ferrocyanide + H+ [Tsai 2007]; (S)-lactate + 2 ferricytochrome c -> pyruvate + 2 ferrocytochrome c + 2 H+ (kcat/KM is 24000 fold lower with the recombinantly expressed flavocytochrome b2 flavin-binding domain compared to wild-type enzyme) [Balme 1995]; L-lactate + ferricytochrome c -> pyruvate + ferrocytochrome c + H+ [Le 2009]; during the catalytic cycle, electrons are transferred one by one from the reduced flavin to heme b2 in the same subunit [Le 2009]; L-lactate + ferricytochrome c -> pyruvate + ferrocytochrome c + H+ (molecular dynamics studies on active-site models of flavocytochrome b2 in complex with the substrate for analysis of the mechanism of the enzyme-catalyzed L-lactate oxidation reaction, overview. In the calculated enzyme-substrate model complex, the l-lactate alpha-OH hydrogen is hydrogen bonded to the activesite base H373 Ne, whereas the Halpha is directed towards flavin N5, suggesting that the reaction is initiated by a-OH proton abstraction) [Tabacchi 2009]; the role of the flavin mononucleotide-ribityl chain 2'OH group in maintaining the conserved K349 in a geometry favoring flavin reduction, of an active site water molecule belonging to a S371-Wat-D282-H373 hydrogen-bonded chain, which modulates the reactivity of the key catalytic histidine, and of the flavin C4a-C10a locus in facilitating proton transfer from the substrate to the active-site base, favoring the initial step of the lactate dehydrogenation reaction [Tabacchi 2009]; (S)-lactate + 2 flavocytochrome b2 -> pyruvate + 2 ferrocytochrome c + 2 H+ [Gillet 2016]
Cofactors in Saccharomyces cerevisiae: cytochrome c [Hatefi 1976, Sharp 1996, Mowat 2000, Mowat 2010, Shkil 2009, Tabacchi 2009, Diep Le 2010]; FMN (one FMN per subunit) [Hatefi 1976, Jacq 1974, Labeyrie 1978, Mowat 2000, Cunane 2002]; heme (one heme per subunit) [Hatefi 1976, Jacq 1974, Labeyrie 1978, Mowat 2000, Cunane 2002]; electron acceptors other than ferricytochrome c used [Hatefi 1976, Guiard 1973, Jacq 1974, Labeyrie 1978, Ghrir 1984, Black 1989, Genet 1990, Lederer 1991, Tegoni 1990, Brunt 1992, Balme 1994, Daff 1994, Gaume 1995, Tegoni 1995, Sharp 1996, Daff 1996a, Sinclair 1998, Mowat 2000, Gondry 2001, Cunane 2002]; 2,6-dichloroindophenol, ferricyanide, methylene blue, 1,2-naphthoquinone and cytochrome c can serve as electron acceptors [Hatefi 1976]; heme [Guiard 1973, Lederer 1991, Tegoni 1995, Mowat 2010, Sakai 2010, Engqvist 2015]; FMN [Lederer 1991, Tegoni 1995, Boubacar 2007, Cenas 2007, Sakai 2010]; ferricyanide used as electron acceptor [Tegoni 1990, Daff 1994, Tegoni 1995, Sharp 1996, Sinclair 1998, Mowat 2000, Gondry 2001, Cunane 2002]; 2,6-dichlorophenolindophenol used as electron acceptor, 10-fold more sensitive than ferricyanide [Gaume 1995]; FMN (the C-terminal domain of the enzyme contains FMN) [Balme 1995]; heme (the N-terminal domain of the enzyme contains protohaem IX) [Balme 1995]; cytochrome c (the flavoenzyme possesses flavocytochrome b2 subunits, that each consists of an N-terminal cytochrome domain and a C-terminal flavodehydrogenase, FDH, domain) [Le 2009]; FAD (the flavoenzyme possesses flavocytochrome b2 subunits, that each consists of an N-terminal cytochrome domain and a C-terminal flavodehydrogenase, FDH, domain) [Le 2009]; heme (the flavoenzyme possesses flavocytochrome b2 subunits, that each consists of an N-terminal cytochrome domain and a C-terminal flavodehydrogenase, FDH, domain) [Le 2009]; cytochrome (each subunit of the tetramer is composed of two domains, one binding a heme and the other an FMN prosthetic group. The cytochrome domain consists of residues 1 to 99) [Xia 1990]; FMN (each subunit of the tetramer is composed of two domains, one binding a heme and the other an FMN prosthetic group. The flavin binding domain contains a parallel beta8alpha8 barrel structure and is composed of residues 100 to 486. The FMN moiety, which is located at the C-terminal end of the central beta-barrel, is mostly sequestered from solvent. It forms hydrogen bond interactions with main- and side-chain atoms from six of the eight beta-strands. The interaction of Lys349 with atoms N-1 and O-2 of the flavin ring is probably responsible for stabilization of the anionic form of the flavin semiquinone and hydroquinone and enhancing the reactivity of atom N-5 toward sulfite. The binding of pyruvate at the active site in subunit 2 is stabilized by interaction of its carboxylate group with the side-chain atoms of Arg376 and Tyr143. Residues His373 and Tyr254 interact with the keto-oxygen atom and are involved in catalysis. In contrast, four water molecules occupy the substrate-binding site in subunit 1 and Tyr143 forms a hydrogen bond to the ordered heme propionate group. Otherwise the two flavin-binding domains are identical within experimental error) [Xia 1990]
Cofactors in Saccharomyces cerevisiae: heme (each enzyme subunit contains a cytochrome b5-like heme domain) [Diep Le 2010]; ferricytochrome c [Lederer 2011, Gillet 2016]; FMN (flavohemoprotein, in the crystal structure, FMN and heme are face to face, and appear to be in a suitable orientation and at a suitable distance for exchanging electrons) [Lederer 2011]; heme (flavohemoprotein, in the crystal structure, FMN and heme are face to face, and appear to be in a suitable orientation and at a suitable distance for exchanging electrons. But in one subunit out of two, the heme domain is disordered and invisible. The heme domains are mobile in solution) [Lederer 2011]; binding studies and models of the complex between cytochrome c and Fcb2, E63 is involved in the interaction with cyt. c, overview. Cytochrome c mutants E63K/D72K and E63K/D72K show reduced activity, but neither the K296M nor the Y97F mutation show significantly alteration of the enzyme kinetics. Effect of mutations on heme and cytochrome binding, overview [Lederer 2011]; flavocytochrome b2 [Gillet 2016]; FMN (each of the four subunits contains a flavin mononucleotide prosthetic group) [Gillet 2016]; heme (each of the four subunits contains a beta-type heme) [Gillet 2016]; FMN and heme groups are localized in two different domains [Gillet 2016]
Metals and ions in Saccharomyces cerevisiae: Fe2+ (bound to enzyme) [Hatefi 1976, Guiard 1973, Jacq 1974, Labeyrie 1978, Ghrir 1984, Black 1989, Genet 1990, Lederer 1991, Tegoni 1990, Brunt 1992, Balme 1994, Daff 1994, Gaume 1995, Tegoni 1995, Sharp 1996, Daff 1996a, Sinclair 1998, Mowat 2000, Gondry 2001, Cunane 2002]; Fe2+ (heme cofactor) [Le 2009]
Inhibitors (-) in Saccharomyces cerevisiae: p-mercuribenzoate [Hatefi 1976]; D-lactate [Labeyrie 1978, Mowat 2000, Gondry 2001]; L-lactate (60% inhibition at 10 mM, no inhibition with cleaved form of enzyme) [Labeyrie 1978]; oxalate [Labeyrie 1978, Mowat 2000, Gondry 2001]; ethane nitronate (competitive) [Genet 1990]; no inhibition with nitroethane [Genet 1990]; propionate (competitive) [Genet 1990]; pyruvate [Tegoni 1990, Cenas 2007]; Fluoropyruvate [Gaume 1995]; pyruvate (competitive at low concentrations, non-competitve at high concentrations) [Gaume 1995, Mowat 2000, Gondry 2001]; pyruvate (non-competitive) [Daff 1996a]; L-Mandelate (competitive) [Mowat 2000, Gondry 2001]; sulfite (competitive) [Mowat 2000, Gondry 2001]; acetate [Cenas 2007]; bromide [Cenas 2007]; chloride [Cenas 2007]; enzyme is inhibited by high substrate concentrations [Cenas 2007]; phosphate [Cenas 2007]; Ferrocytochrome [Daff 1996b]; zinc-substituted cytochrome c [Daff 1996b]
Ki in Saccharomyces cerevisiae: 0.5 mM for oxalate (intact enzyme) [Labeyrie 1978]; 1.3 mM for oxalate (cleaved enzyme) [Labeyrie 1978]; 1.4 mM for D-lactate (intact enzyme) [Labeyrie 1978]; 6 mM for D-lactate (cleaved enzyme) [Labeyrie 1978]; 2.2 mM for ethane nitronate [Genet 1990]; 28 mM for propionate [Genet 1990]; 3 mM for pyruvate (competitive) [Gaume 1995, Mowat 2000]; 30 mM for pyruvate (non-competitive) [Gaume 1995, Mowat 2000]; 40 mM for pyruvate (non-competitive) [Daff 1996a]; 0.0014 mM for sulfite [Mowat 2000]; 0.0026 mM for L-Mandelate [Mowat 2000]; 0.3 mM for oxalate [Mowat 2000]; 1.4 mM for D-lactate [Mowat 2000]; 6 mM for pyruvate (using the FDH domain at varied ferrocyanide concentrations and a fixed L-lactate concentration pyruvate behaves as a mixed-type inhibitor toward ferrocyanide) [Cenas 2007]; 6 mM for pyruvate (using the FDH domain at varied L-lactate concentrations and a fixed ferrocyanide concentration pyruvate behaves as a mixed-type inhibitor toward L-lactate) [Cenas 2007]; 9.7 mM for pyruvate (in pre-steady-state kinetic studies of the FDH domain reduction and reoxidation, pyruvate acts as a competitive inhibitor of L-lactate) [Cenas 2007]; 170 mM for acetate (in pre-steady-state kinetic studies of the FDH domain reduction and reoxidation, acetate acts as a competitive inhibitor of L-lactate) [Cenas 2007]; 450 mM for chloride (in pre-steady-state kinetic studies of the FDH domain reduction and reoxidation, chloride acts as a competitive inhibitor of L-lactate) [Cenas 2007]; 0.006 mM for Ferrocytochrome (pH 7.5, 25°C, mutant enzyme E91K) [Daff 1996b]; 0.0073 mM for zinc-substituted cytochrome c (pH 7.5, 25°C, wild-type enzyme) [Daff 1996b]; 0.0088 mM for Ferrocytochrome (pH 7.5, 25°C, wild-type enzyme) [Daff 1996b]
KM in Saccharomyces cerevisiae: 0.4 mM for L-lactate (intact enzyme) [Labeyrie 1978]; 1.6 mM for L-lactate (cleaved enzyme) [Labeyrie 1978]; 0.4 mM for L-lactate [Genet 1990, Tegoni 1990]; 0.084 mM for Phenyllactate (Y254F mutant) [Lederer 1991]; 0.35 mM for L-lactate (Y254F mutant) [Lederer 1991]; 0.4 mM for Phenyllactate (wild type enzyme) [Lederer 1991]; 0.49 mM for L-lactate (wild type enzyme) [Lederer 1991, Sinclair 1998]; 7.4 mM for pyruvate [Tegoni 1990]; 0.54 mM for L-lactate [Balme 1994]; 3.9 mM for L-lactate (Y254F mutant) [Balme 1994]; 6 mM for ferricyanide [Balme 1994]; 8.9 mM for L-lactate (wild type enzyme) [Balme 1994]; 0.4 mM for L-lactate (A198G mutant enzyme) [Daff 1994]; 0.5 mM for L-lactate (wild type enzyme) [Daff 1994]; 0.6 mM for L-lactate (L230A mutant enzyme) [Daff 1994]; 38 mM for L-lactate (A198G/L230A mutant enzyme) [Daff 1994]; 0.0001 mM for L-lactate (Y254L mutant enzyme with 2,6-dichloroindophenol as electron acceptor) [Gaume 1995]; 0.037 mM for L-lactate (wild type enzyme with 2,6-dichloroindophenol as electron acceptor) [Gaume 1995]; 0.04 mM for L-lactate (Y143F mutant enzyme with 2,6-dichloroindophenol as electron acceptor) [Gaume 1995]; 0.13 mM for L-lactate (H373Q mutant enzyme with 2,6-dichloroindophenol as electron acceptor) [Gaume 1995]; 0.23 mM for L-lactate (Y143F mutant with cytochrome c as electron acceptor) [Tegoni 1995]; 0.24 mM for L-lactate (native enzyme with cytochrome c as electron acceptor) [Tegoni 1995]; 0.49 mM for L-lactate (native enzyme mutant with ferricyanide as electron acceptor) [Tegoni 1995]; 2.9 mM for L-lactate (Y143F mutant with ferricyanide as electron acceptor) [Tegoni 1995]; 38 mM for L-lactate (A198G/L230G mutant enzyme) [Sinclair 1998]; 0.03 mM for ferricyanide (Y254L mutant) [Mowat 2000]; 0.04 mM for ferricyanide (Y254F mutant) [Mowat 2000]; 0.07 mM for ferricyanide (wild type enzyme) [Mowat 2000]; 0.22 mM for L-Phenyllactate (wild type enzyme) [Mowat 2000]; 0.29 mM for L-lactate (wild type enzyme) [Mowat 2000]; 0.34 mM for L-lactate (Y254F mutant) [Mowat 2000]; 0.53 mM for L-lactate (Y254L mutant) [Mowat 2000]; 0.7 mM for cytochrome c (Y254L mutant) [Mowat 2000]; 1.43 mM for L-Phenyllactate (R289K mutant enzyme) [Mowat 2000]; 2.4 mM for cytochrome c (Y254F mutant) [Mowat 2000]; 131 mM for cytochrome c (wild type enzyme) [Mowat 2000]; 0.16 mM for (S)-lactate (pH 7.0, 25°C, wild type) [Sobrado 2003]; 0.28 mM for (S)-lactate (pH 7.0, 25°C, mutant Y254F) [Sobrado 2003]; 0.66 mM for L-lactate (FDH domain, reaction conditions: 13 mM ferricyanide, 100 mM phosphate buffer, 1 mM EDTA, pH 7, 30°C) [Cenas 2007]
KM in Saccharomyces cerevisiae: 0.66 mM for L-lactate (FDH domain, reaction conditions: 13 mM ferricyanide, 100 mM phosphate buffer, 1 mM EDTA, pH 7.5, 25°C) [Cenas 2007]; 0.86 mM for L-lactate (FDH domain, reaction conditions: 13 mM ferricyanide, 10 mM Tris/HCl buffer, 0.1 M NaCl, pH 7.5, 25°C) [Cenas 2007]; 0.89 mM for L-lactate (stopped-flow kinetic parameters for flavin reduction by L-lactate using holo-enzyme, reaction conditions: 100 mM phosphate buffer, 1 mM EDTA, pH 7, 5°C, in the absence of ferrocyanide) [Cenas 2007]; 0.9 mM for L-lactate (influence of anions (200 mM phsophate) on the wild-type steady-state kinetic. Reaction conditions: 100 mM phosphate buffer, 1 mM EDTA, pH 7, 5°C, 1.5 mM ferricyanide and variable L-lactate concentration) [Cenas 2007]; 0.94 mM for L-lactate (influence of anions (400 mM KBr) on the wild-type steady-state kinetic. Reaction conditions: 100 mM phosphate buffer, 1 mM EDTA, pH 7, 5°C, 1.5 mM ferricyanide and variable L-lactate concentration) [Cenas 2007]; 1.03 mM for L-lactate (stopped-flow kinetic parameters for flavin reduction by L-lactate using FDH domain, reaction conditions: 100 mM phosphate buffer, 1 mM EDTA, pH 7, 5°C, in the absence of ferrocyanide) [Cenas 2007]; 1.18 mM for L-lactate (FDH domain, reaction conditions: 13 mM ferricyanide, 100 mM phosphate buffer, 1 mM EDTA, pH 7, 5°C) [Cenas 2007]; 1.5 mM for L-lactate (influence of anions (400 mM KCl) on the wild-type steady-state kinetic. Reaction conditions: 100 mM phosphate buffer, 1 mM EDTA, pH 7, 5°C, 1.5 mM ferricyanide and variable L-lactate concentration) [Cenas 2007]; 2.3 mM for L-lactate (influence of anions (400 mM KCl) on the FDH domain steady-state kinetic. Reaction conditions: 100 mM phosphate buffer, 1 mM EDTA, pH 7, 5°C, constant 10 mM ferricyanide and variable L-lactate concentration) [Cenas 2007]; 2.7 mM for L-lactate (influence of anions (400 mM potassium acetate) on the wild-type steady-state kinetic. Reaction conditions: 100 mM phosphate buffer, 1 mM EDTA, pH 7, 5°C, 1.5 mM ferricyanide and variable L-lactate concentration) [Cenas 2007]; 2.8 mM for L-lactate (influence of anions (300 mM phsophate) on the FDH domain steady-state kinetic. Reaction conditions: 100 mM phosphate buffer, 1 mM EDTA, pH 7, 5°C, constant 10 mM ferricyanide and variable L-lactate concentration) [Cenas 2007]; 4 mM for L-lactate (influence of anions (400 mM KBr) on the FDH domain steady-state kinetic. Reaction conditions: 100 mM phosphate buffer, 1 mM EDTA, pH 7, 5°C, constant 10 mM ferricyanide and variable L-lactate concentration) [Cenas 2007]
KM in Saccharomyces cerevisiae: 4.6 mM for L-lactate (influence of anions (400 mM potassium acetate) on the FDH domain steady-state kinetic. Reaction conditions: 100 mM phosphate buffer, 1 mM EDTA, pH 7, 5°C, constant 10 mM ferricyanide and variable L-lactate concentration) [Cenas 2007]; 5.8 mM for L-lactate (influence of anions (400 mM KBr) on mutant R289K steady-state kinetic. Reaction conditions: 100 mM phosphate buffer, 1 mM EDTA, pH 7, 5°C, 2 mM ferricyanide and variable L-lactate concentration) [Cenas 2007]; 6.5 mM for L-lactate (influence of anions (400 mM KCl) on mutant R289K steady-state kinetic. Reaction conditions: 100 mM phosphate buffer, 1 mM EDTA, pH 7, 5°C, 2 mM ferricyanide and variable L-lactate concentration) [Cenas 2007]; 7 mM for L-lactate (mutant R289K steady-state kinetic. Reaction conditions: 100 mM phosphate buffer, 1 mM EDTA, pH 7, 5°C, 2 mM ferricyanide and variable L-lactate concentration) [Cenas 2007]; 8.7 mM for L-lactate (influence of anions (200 mM phsophate) on mutant R289K steady-state kinetic. Reaction conditions: 100 mM phosphate buffer, 1 mM EDTA, pH 7, 5°C, 2 mM ferricyanide and variable L-lactate concentration) [Cenas 2007]; 9.2 mM for L-lactate (influence of anions (400 mM potassium acetate) on mutant R289K steady-state kinetic. Reaction conditions: 100 mM phosphate buffer, 1 mM EDTA, pH 7, 5°C, 2 mM ferricyanide and variable L-lactate concentration) [Cenas 2007]; 0.16 mM for L-lactate (wild-type, intact protein) [Tsai 2007]; 0.25 mM for L-lactate (mutant H373Q, using flavin domain only) [Tsai 2007]; 0.36 mM for L-lactate (wild-type, using flavin domain only) [Tsai 2007]; 0.65 mM for L-lactate (mutant H373Q, intact protein) [Tsai 2007]; steady-state kinetic parameters and 2H kinetic isotope effects for the isolated flavin domain and intact, wild-type flavocytoochrome b2 [Balme 1995]; 0.01 mM for ferricytochrome c (pH 7.5, 25°C, wild-type enzyme) [Balme 1995]; 0.023 mM for ferricytochrome c (pH 7.5, 25°C, recombinantly expressed flavocytochrome b2 flavin-binding domain) [Balme 1995]; stopped-flow, pre-steady-state and steady-state kinetics measuring electron transfer in artificial systems, redox potentials, overview [Le 2009]; 0.02 mM for cytochrome c (pH 7.0, 30°C, flavin turnover in pre-steady-state flavin reduction, mutant P44A) [Le 2009]; 0.032 mM for cytochrome c (pH 7.0, 30°C, flavin turnover in pre-steady-state flavin reduction, mutant A67Q) [Le 2009]; 0.051 mM for cytochrome c (pH 7.0, 30°C, flavin turnover in pre-steady-state flavin reduction, mutant L65A) [Le 2009]
KM in Saccharomyces cerevisiae: 0.061 mM for cytochrome c (pH 7.0, 30°C, flavin turnover in pre-steady-state flavin reduction, mutant P64R) [Le 2009]; 0.065 mM for cytochrome c (pH 7.0, 30°C, flavin turnover in pre-steady-state flavin reduction, mutant F39A) [Le 2009]; 0.069 mM for cytochrome c (pH 7.0, 30°C, flavin turnover in pre-steady-state flavin reduction, mutant P64Q) [Le 2009]; 0.085 mM for cytochrome c (pH 7.0, 30°C, flavin turnover in pre-steady-state flavin reduction, mutant A67L) [Le 2009]; 0.092 mM for cytochrome c (pH 7.0, 30°C, flavin turnover in pre-steady-state flavin reduction, mutant N69K) [Le 2009]; 0.097 mM for cytochrome c (pH 7.0, 30°C, flavin turnover in pre-steady-state flavin reduction, mutant D72A) [Le 2009]; 0.105 mM for cytochrome c (pH 7.0, 30°C, flavin turnover in pre-steady-state flavin reduction, mutant V70M) [Le 2009]; 0.109 mM for cytochrome c (pH 7.0, 30°C, flavin turnover in pre-steady-state flavin reduction, mutant K73A) [Le 2009]; 0.113 mM for cytochrome c (pH 7.0, 30°C, flavin turnover in pre-steady-state flavin reduction, mutant F39A) [Le 2009]; 0.119 mM for cytochrome c (pH 7.0, 30°C, flavin turnover in pre-steady-state flavin reduction, mutant E63K) [Le 2009]; 0.131 mM for cytochrome c (pH 7.0, 30°C, flavin turnover in pre-steady-state flavin reduction, wild-type enzyme) [Le 2009]; 0.0015 mM for ferricytochrome c (pH 7.5, 25°C, Tris-HCl buffer, mutant Y143F) [Lederer 2011]; 0.01 mM for ferricytochrome c (pH 7.5, 25°C, Tris-HCl buffer, wild-type enzyme) [Lederer 2011]; 0.045 mM for ferricytochrome c (pH 7.0, 5°C, phosphate buffer, wild-type enzyme) [Lederer 2011]; 0.121 mM for ferricytochrome c (pH 7.0, 30°C, phosphate buffer, mutant Y143F) [Lederer 2011]; 0.131 mM for ferricytochrome c (pH 7.0, 30°C, phosphate buffer, wild-type enzyme) [Lederer 2011]; 0.131 mM for ferricytochrome c (pH 7.0, 5°C, phosphate buffer, mutant Y143F) [Lederer 2011]; 0.19 mM for (S)-lactate (pH 7.5, 25°C, Tris-HCl buffer, mutant Y143F, with heme) [Lederer 2011]; 0.4 mM for (S)-lactate (pH 7.0, 5°C, phosphate buffer, mutant Y143F, with heme) [Lederer 2011]; 0.53 mM for (S)-lactate (pH 7.5, 25°C, Tris-HCl buffer, wild-type enzyme, with heme) [Lederer 2011]; 0.54 mM for (S)-lactate (pH 7.0, 5°C, phosphate buffer, wild-type enzyme, with heme) [Lederer 2011]; 0.84 mM for (S)-lactate (pH 7.5, 25°C, Tris-HCl buffer, wild-type enzyme, with FMN) [Lederer 2011]; 0.89 mM for (S)-lactate (pH 7.0, 5°C, phosphate buffer, wild-type enzyme, with FMN) [Lederer 2011]
KM in Saccharomyces cerevisiae: 2.5-5 mM for (S)-lactate (pH 7.0, 5°C, phosphate buffer, mutant Y143F, with FMN) [Lederer 2011]; 2.81 mM for (S)-lactate (pH 7.5, 25°C, Tris-HCl buffer, mutant Y143F, with FMN) [Lederer 2011]; steady-state kinetics [Gillet 2016]

Enzyme: EC 1.1.2.3: L-lactate dehydrogenase (cytochrome).
Class: Oxidoreductases > Acting on the CH-OH group of donors > With a cytochrome as acceptor
Synonyms: Cyb2, Cyb2A, cytochrome b2, cytochrome c oxido reductase, FC b2, Fcb2, flavocytochrome b, flavocytochrome b2, iLDH, L(+)-lactate:cytochrome c oxidoreductase, L-(+)-lactate ferricytochrome c oxidoreductase, L-lactate cytochrome c oxidoreductase, L-lactate cytochrome c reductase, L-lactate dehydrogenase [Cytochrome], L-lactate ferricytochrome C oxidoreductase, L-lactate-cytochrome c oxidoreductase, L-lactate-cytochrome c-oxidoreductase, L-lactate: cytochrome c oxidoreductase, L-lactate:cytochrom c oxidoreductase, L-lactate:cytochrome c oxidoreductase, L-lactate:cytochrome c-oxidoreductase, L-LCO, L-LCR, L-LDH (FMN-dependent), lactate dehydrogenase (cytochrome), lactic acid dehydrogenase, lactic cytochrome c reductase, lldA, LldD, NAD+ - independent LDH, PA4771
BRENDA pathways: lactate fermentation
KEGG pathways: Pyruvate metabolism
MetaCyc pathways: lactate fermentation to acetate, CO2 and hydrogen (Desulfovibrionales); methylglyoxal degradation V
Protein in Saccharomyces cerevisiae: studied in [Hatefi 1976, Guiard 1973, Jacq 1974, Labeyrie 1978, Ghrir 1984, Black 1989, Genet 1990, Lederer 1991, Tegoni 1990, Balme 1994, Daff 1994, Gaume 1995, Tegoni 1995, Sharp 1996, Daff 1996a, Sinclair 1998, Mowat 2000, Gondry 2001, Le 2003, Sobrado 2003, Cenas 2007, Balme 1995, Daff 1996b, Shkil 2009, Xia 1990]; studied in [Sakai 2010, Lederer 2011, Engqvist 2015]; cytochrome domain expressed in Escherichia coli [Brunt 1992]; CYB2 (P00175) [Cunane 2002, Mowat 2004, Boubacar 2007, Tsai 2007, Mowat 2010, Le 2009, Tabacchi 2009, Diep Le 2010, Gillet 2016]; IZR-106; IZR-42 [Smutok 2006]

References:
[Hatefi 1976] Hatefi, Y.; Stiggall, D.L. Metal-containing flavoprotein dehydrogenases (1976), The Enzymes, 3rd Ed. (Boyer, P. D. , ed. ), 13, 175-297.
[Guiard 1973] Guiard, B.; Groudinsky, O.; Lederer, F. Yeast L-lactate dehydrogenase (cytochrome b 2). Chemical characterization of the heme-binding core (1973), Eur. J. Biochem., 34, 241-247.
[Jacq 1974] Jacq, C.; Lederer, F. Cytochrome b2 from bakers yeast (L-lactate dehydrogenase). A double-headed enzyme (1974), Eur. J. Biochem., 41, 311-320.
[Labeyrie 1978] Labeyrie, F.; Baudras, A.; Lederer, F. Flavocytochrome b 2 or L-lactate cytochrome c reductase from yeast (1978), Methods Enzymol., 53, 238-256.
[Ghrir 1984] Ghrir, R.; Becam, A.M.; Lederer, F. Primary structure of flavocytochrome b2 from bakers yeast. Purification by reverse-phase high-pressure liquid chromatography and sequencing of fragment alpha cyanogen bromide peptides (1984), Eur. J. Biochem., 139, 59-74.
[Black 1989] Black, M.T.; Gunn, F.J.; Chapman, S.K.; Reid, G.A. Structural basis for the kinetic differences between flavocytochromes b2 from the yeasts Hansenula anomala and Saccharomyces cerevisiae (1989), Biochem. J., 263, 973-976.
[Genet 1990] Genet, R.; Lederer, F. The carbanion of nitroethane is an inhibitor of, and not a substrate for, flavocytochrome b2 L-(+)-lactate dehydrogenase (1990), Biochem. J., 266, 301-304.
[Lederer 1991] Lederer, F. On some aspects of the catalysis of lactate dehydrogenation by flavocytochrome c (1991), Flavins and Flavoproteins (Proc. Int. Symp. , 10th, Meeting Date 1990, Curti, B. , Ronchi S. , Zanetti, G. , eds. ) de Gruyter, Berlin, New York, , 773-782.
[Tegoni 1990] Tegoni, M.; Janot, J.M.; Labeyrie, F. Inhibition of L-lactate: cytochrome-c reductase (flavocytochrome b2) by product binding to the semiquinone transient. Loss of reactivity towards monoelectronic acceptors (1990), Eur. J. Biochem., 190, 329-342.
[Brunt 1992] Brunt, C.E.; Cox, M.C.; Thurgood, A.G.P.; Moore, G.R.; Reid, G.A.; Chapman, S.K. Isolation and characterization of the cytochrome domain of flavocytochrome b2 expressed independently in Escherichia coli (1992), Biochem. J., 283, 87-90.
[Balme 1994] Balme, A.; Lederer, F. On the rate of proton exchange with solvent of the catalytic histidine in flavocytochrome b2 (yeast L-lactate dehydrogenase) (1994), Protein Sci., 3, 109-117.
[Daff 1994] Daff, S.; Manson, F.D.C.; Reid, G.A.; Chapman, S.K. Strategic manipulation of the substrate specificity of Saccharomyces cerevisiae flavocytochrome b2 (1994), Biochem. J., 301, 829-834.
[Gaume 1995] Gaume, B.; Sharp, R.E.; Manson, F.D.C.; Chapman, S.K.; Reid, G.A.; Lederer, F. Mutation to glutamine of histidine 373, the catalytic base of flavocytochrome b2 (L-lactate dehydrogenase) (1995), Biochimie, 77, 621-630.
[Tegoni 1995] Tegoni, M.; Begotti, S.; Cambillau, C. X-ray structure of two complexes of the Y143F flavocytochrome b2 mutant crystallized in the presence of lactate or phenyl lactate (1995), Biochemistry, 34, 9840-9850.
[Sharp 1996] Sharp, R.E.; Chapman, S.K.; Reid, G.A. Deletions in the interdomain hinge region of flavocytochrome b2: Effects on intraprotein electron transfer (1996), Biochemistry, 35, 891-899.
[Daff 1996a] Daff, S.; Ingledew, W.J.; Reid, G.A.; Chapman, S.K. New insights into the catalytic cycle of flavocytochrome b2 (1996), Biochemistry, 35, 6345-6350.
[Sinclair 1998] Sinclair, R.; Reid, G.A.; Chapman, S.K. Re-design of Saccharomyces cerevisiae flavocytochrome b2: introduction of L-mandelate dehydrogenase activity (1998), Biochem. J., 333, 117-120.
[Mowat 2000] Mowat, C.G.; Beaudoin, I.; Durley, R.C.; Barton, J.D.; Pike, A.D.; Chen, Z.W.; Reid, G.A.; Chapman, S.K.; Mathews, F.S.; Lederer, F. Kinetic and crystallographic studies on the active site Arg289Lys mutant of flavocytochrome b2 (yeast L-lactate dehydrogenase) (2000), Biochemistry, 39, 3266-3275.
[Gondry 2001] Gondry, M.; Duboist, J.; Terrier, M.; Lederer, F. The catalytic role of tyrosine 254 in flavocytochrome b2 (L-lactate dehydrogenase from baker's yeast). Comparison between the Y254F and Y254L mutant proteins (2001), Eur. J. Biochem., 268, 4918-4927.
[Cunane 2002] Cunane, L.M.; Barton, J.D.; Chen, Z.W.; Welsh, F.E.; Chapman, S.K.; Reid, G.A.; Mathews, F.S. Crystallographic study of the recombinant flavin-binding domain of baker's yeast flavocytochrome b(2): comparison with the intact wild-type enzyme (2002), Biochemistry, 41, 4264-4272.
[Le 2003] Le, K.H.; Mayer, M.; Lederer, F. Epitope mapping for the monoclonal antibody that inhibits intramolecular electron transfer in flavocytochrome b2 (2003), Biochem. J., 373, 115-123.
[Sobrado 2003] Sobrado, P.; Fitzpatrick, P.F. Solvent and primary deuterium isotope effects show that lactate CH and OH bond cleavages are concerted in Y254F flavocytochrome b2, consistent with a hydride transfer mechanism (2003), Biochemistry, 42, 15208-15214.
[Mowat 2004] Mowat, C.G.; Wehenkel, A.; Green, A.J.; Walkinshaw, M.D.; Reid, G.A.; Chapman, S.K. Altered substrate specificity in flavocytochrome b2: structural insights into the mechanism of L-lactate dehydrogenation (2004), Biochemistry, 43, 9519-9526.
[Smutok 2006] Smutok, O.V.; Os'mak, G.S.; Gaida, G.Z.; Gonchar, M.V. Screening of yeasts producing stable L-lactate cytochrome c oxidoreductase and study of the regulation of enzyme synthesis (2006), Microbiology, 75, 20-24.
[Boubacar 2007] Boubacar, A.K.; Pethe, S.; Mahy, J.P.; Lederer, F. Flavocytochrome b2: reactivity of its flavin with molecular oxygen (2007), Biochemistry, 46, 13080-13088.
[Cenas 2007] Cenas, N.; Le, K.H.; Terrier, M.; Lederer, F. Potentiometric and further kinetic characterization of the flavin-binding domain of Saccharomyces cerevisiae flavocytochrome b2. Inhibition by anions binding in the active site (2007), Biochemistry, 46, 4661-4670.
[Tsai 2007] Tsai, C.L.; Gokulan, K.; Sobrado, P.; Sacchettini, J.C.; Fitzpatrick, P.F. Mechanistic and structural studies of H373Q flavocytochrome b2: effects of mutating the active site base (2007), Biochemistry, 46, 7844-7851.
[Mowat 2010] Mowat, C.G.; Gazur, B.; Campbell, L.P.; Chapman, S.K. Flavin-containing heme enzymes (2010), Arch. Biochem. Biophys., 493, 37-52.
[Balme 1995] Balme, A.; Brunt, C.E.; Pallister, R.L.; Chapman, S.K.; Reid, G.A. Isolation and characterization of the flavin-binding domain of flavocytochrome b2 expressed independently in Escherichia coli (1995), Biochem. J., 309, 601-605.
[Daff 1996b] Daff, S.; Sharp, R.E.; Short, D.M.; Bell, C.; White, P.; Manson, F.D.; Reid, G.A.; Chapman, S.K. Interaction of cytochrome c with flavocytochrome b2 (1996), Biochemistry, 35, 6351-6357.
[Le 2009] Le, K.H.D.; Boussac, A.; Frangioni, B.; Leger, C.; Lederer, F. Interdomain contacts in flavocytochrome b2, a mutational analysis (2009), Biochemistry, 48, 10803-10809.
[Shkil 2009] Shkil, H.; Stoica, L.; Dmytruk, K.; Smutok, O.; Gonchar, M.; Sibirny, A.; Schuhmann, W. Bioelectrochemical detection of L-lactate respiration using genetically modified Hansenula polymorpha yeast cells overexpressing flavocytochrome b2 (2009), Bioelectrochemistry, 76, 175-179.
[Tabacchi 2009] Tabacchi, G.; Zucchini, D.; Caprini, G.; Gamba, A.; Lederer, F.; Vanoni, M.A.; Fois, E. L-lactate dehydrogenation in flavocytochrome b2: a first principles molecular dynamics study (2009), FEBS J., 276, 2368-2380.
[Xia 1990] Xia, Z.X.; Mathews, F.S. Molecular structure of flavocytochrome b2 at 2.4 A resolution (1990), J. Mol. Biol., 212, 837-863.
[Sakai 2010] Sakai, H.; Nagahama, K.; Taguchi, H.; Akamatsu, T.; Morimura, S.; Kida, K.; Matsuoka, M. Functional replacement of yeast flavocytochrome b2 with bacterial L-lactate dehydrogenase (2010), J. Biosci. Bioeng., 110, 269-272.
[Diep Le 2010] Diep Le, K.H.; Lederer, F.; Golinelli-Pimpaneau, B. Structural evidence for the functional importance of the heme domain mobility in flavocytochrome b2 (2010), J. Mol. Biol., 400, 518-530.
[Lederer 2011] Lederer, F. Another look at the interaction between mitochondrial cytochrome c and flavocytochrome b 2 (2011), Eur. Biophys. J., 40, 1283-1299.
[Gillet 2016] Gillet, N.; Ruiz-Pernia, J.J.; de la Lande, A.; Levy, B.; Lederer, F.; Demachy, I.; Moliner, V. QM/MM study of l-lactate oxidation by flavocytochrome b2 (2016), Phys. Chem. Chem. Phys., 18, 15609-15618 .
[Engqvist 2015] Engqvist, M.K.; Schmitz, J.; Gertzmann, A.; Florian, A.; Jaspert, N.; Arif, M.; Balazadeh, S.; Mueller-Roeber, B.; Fernie, A.R.; Maurino, V.G. Glycolate oxidase3, a glycolate oxidase homolog of yeast L-lactate cytochrome c oxidoreductase, supports L-lactate oxidation in roots of Arabidopsis (2015), Plant Physiol., 169, 1042-1061 .